Polynucleotide-Holder (cpd27898) in ModelSEED biochemistry

Synonyms: a generic polynucleotide substrate

MetaCyc Polynucleotide-Holder

Formed in:
- H2O + 3-Phosphopolynucleotides <=> Phosphate + Polynucleotide-Holder (rxn20601, EC 3.1.3.32)
- H2O + 5-Phosphopolynucleotides <=> Phosphate + Polynucleotide-Holder (rxn20603, EC 3.1.3.33)
- H2O + 7-METHYLGUANOSINE-ETCETERA-POLYNUCLEOTID <=> 7-Methylguanosine 5'-phosphate + Polynucleotide-Holder (rxn27975, EC 3.6.1.30)
Consumed in:
- H2O + Polynucleotide-Holder <=> Nucleoside-Monophosphates (rxn17801, EC 3.1.15.1)
- H2O + Polynucleotide-Holder <=> 5-Phosphomononucleotides + 5-phosphooligonucleotides (rxn17857, EC 3.1.30.1, 3.1.30.2)
- H2O + Polynucleotide-Holder <=> 3-Prime-Ribonucleoside-Monophosphates + 3-phosphooligonucleotides (rxn17858, EC 3.1.31.1)
- H2O + Polynucleotide-Holder <=> 3-phosphooligonucleotides + 3-Prime-Nucleoside-Monophosphates (rxn40824, EC 3.1.31.1)